EC 2.7.4.28: [pyruvate, water dikinase]-phosphate phosphotransferase (BRENDA)
Synonyms: DUF299, PEP synthetase regulatory protein, PSRP

Protein:
- Escherichia coli [Burnell 2010]

Substrates and products:
- [phosphoenolpyruvate synthase]phosphate + phosphate -> phosphoenolpyruvate synthase + diphosphate (His and Thr residues phosphorylated (inactive); product: His residue phosphorylated (active)); Escherichia coli [Burnell 2010]

Subunits:
- homotetramer (4 * 25000, gel filtration, SDS-PAGE); Escherichia coli [Burnell 2010]

Molecular weight:
- 25000 Da (4 * 25000, gel filtration, SDS-PAGE); Escherichia coli [Burnell 2010]

Storage:
- purified protein stable for at least a week when stored on ice; Escherichia coli [Burnell 2010]

Cloning:
- His-tagged protein expressed in Escherichia coli NM522; Escherichia coli [Burnell 2010]

Purification:
- immobilized metal ion affinity chromatography (Ni2+); Escherichia coli [Burnell 2010]

Names used:
- DUF299; Escherichia coli [Burnell 2010]
- PEP synthetase regulatory protein; Escherichia coli [Burnell 2010]
- PSRP; Escherichia coli [Burnell 2010]

References:
[Burnell 2010] Burnell, J. Cloning and characterization of Escherichia coli DUF299: A bifunctional ADP-dependent kinase - Pi-dependent pyrophosphorylase from bacteria (2010), BMC Biochem., 11, 000.